# ATP:rifampicin, water 21-O-phosphotransferase
KEGG reaction R11964

Equation:
ATP + Rifampicin + H2O <=> AMP + 21-Phosphorifampicin + Orthophosphate

Compounds:
  H2O (C00001, H2O)
  ATP (C00002, C10H16N5O13P3)
  Orthophosphate (C00009, H3PO4)
  AMP (C00020, C10H14N5O7P)
  Rifampicin (C06688, C43H58N4O12)
  21-Phosphorifampicin (C21808, C43H59N4O15P)

Substrate-product pairs:
  ATP / AMP (RC00002)
  Rifampicin / 21-Phosphorifampicin (RC00428)

Enzymes:
  rifampicin phosphotransferase (EC 2.7.9.6)

Orthologs:
  rifampicin phosphotransferase (rph, K22579)

Cross-references:
  RHEA: 56307
